Target: hsa-miR-302a-5p
Organism: Homo sapiens
Identifier: MIMAT0000683

Regulation collected from pathway and interaction resources:
1. POU5F1 (POU domain, class 5, transcription factor 1) induces transcription of hsa-miR-302a-5p [ENCODE, TransmiR; PMID 18710938, 18725401, 21151097, 22847005]
2. SOX2 (Transcription factor SOX-2) induces transcription of hsa-miR-302a-5p [TransmiR; PMID 18710938, 18725401, 22847005]
3. NANOG (Homeobox protein NANOG) induces transcription of hsa-miR-302a-5p [TransmiR; PMID 22847005, 24040406]
4. CCN2 (CCN family member 2) induces transcription of hsa-miR-302a-5p [TransmiR; PMID 22976296]
5. CREB1 (Cyclic AMP-responsive element-binding protein 1) induces transcription of hsa-miR-302a-5p [TransmiR; PMID 26472185]
6. EPAS1 (Endothelial PAS domain-containing protein 1) induces transcription of hsa-miR-302a-5p [TransmiR; PMID 21712410]
7. HIF1A (Hypoxia-inducible factor 1-alpha) induces transcription of hsa-miR-302a-5p [TransmiR; PMID 21712410]
8. JMJD1C (Jumonji domain-containing protein 1C) induces transcription of hsa-miR-302a-5p [TransmiR; PMID 24318875]
9. PTEN (Phosphatidylinositol 3,4,5-trisphosphate 3-phosphatase and dual-specificity protein phosphatase PTEN) induces transcription of hsa-miR-302a-5p [TransmiR; PMID 20388916]
10. SMAD1 (SMAD family member 1) represses transcription of hsa-miR-302a-5p [TransmiR; PMID 22988237]
11. SMAD4 (SMAD family member 4) represses transcription of hsa-miR-302a-5p [TransmiR; PMID 22988237]
12. ZFP42 (Zinc finger protein 42 homolog) induces transcription of hsa-miR-302a-5p [TransmiR; PMID 18725401]